dme-miR-314-3p
Drosophila melanogaster, miRTarBase

Content: experimentally tested microRNA to target interactions; genes are those of the organism named

Weak evidence from 5RACE, PMID 26590872 (1):
Blm
